Protein kinase N1 (gene PKN1, UniProt A1A4I4, BMDBP01185)

Organism: Bos taurus
Type: enzyme
EC: 2.7.11.13
General function: Involved in ATP binding
Specific function: ATP + a protein = ADP + a phosphoprotein

Associated metabolites
ADP